Organism: Drosophila sechellia (Fruit fly)

Member: Molybdopterin synthase sulfur carrier subunit, gene Mocs2A, UniProt B4IJG8
  Location: Cytoplasm
  Function: Acts as a sulfur carrier required for molybdopterin biosynthesis. Component of the molybdopterin synthase complex that catalyzes the conversion of precursor Z into molybdopterin by mediating the incorporation of 2 sulfur atoms into precursor Z to generate a dithiolene group. In the complex, serves as sulfur donor by being thiocarboxylated (-COSH) at its C-terminus by MOCS3. After interaction with Mocs2B, the sulfur is then transferred to precursor Z to form molybdopterin.
  Evidence for the pathway: by sequence model
Member: Molybdopterin synthase catalytic subunit, gene Mocs2B, UniProt B4IJG7, EC 2.8.1.12
  2 [molybdopterin-synthase sulfur-carrier protein]-C-terminal-Gly-aminoethanethioate + cyclic pyranopterin phosphate + H2O = molybdopterin + 2 [molybdopterin-synthase sulfur-carrier protein]-C-terminal Gly-Gly + 2 H(+) [RHEA:26333]
  Location: Cytoplasm
  Function: Catalytic subunit of the molybdopterin synthase complex, a complex that catalyzes the conversion of precursor Z into molybdopterin. Acts by mediating the incorporation of 2 sulfur atoms from thiocarboxylated Mocs2A into precursor Z to generate a dithiolene group.
  Evidence for the pathway: by sequence model
Member: Adenylyltransferase and sulfurtransferase MOCS3, gene Uba4, UniProt B4HYP0, EC 2.7.7.80, 2.8.1.11
  [molybdopterin-synthase sulfur-carrier protein]-C-terminal Gly-Gly + ATP + H(+) = [molybdopterin-synthase sulfur-carrier protein]-C-terminal Gly-Gly-AMP + diphosphate [RHEA:43616]
  [molybdopterin-synthase sulfur-carrier protein]-C-terminal Gly-Gly-AMP + S-sulfanyl-L-cysteinyl-[cysteine desulfurase] + AH2 = [molybdopterin-synthase sulfur-carrier protein]-C-terminal-Gly-aminoethanethioate + L-cysteinyl-[cysteine desulfurase] + A + AMP + 2 H(+) [RHEA:48612]
  Cofactors: Zn(2+)
  Location: Cytoplasm, cytosol
  Evidence for the pathway: by sequence model

Pathway: molybdopterin biosynthesis (cofactor biosynthesis) in Drosophila sechellia (Fruit fly).
